Dehydration alters hippocampal transcriptional networks
Dehydration Impairs Physical Growth and Cognitive Development in Young Mice. Chong-Su Kim, et al. Nutrients. 2020 Mar;12(3):670. PMC7146499, F2

Dehydration alters hippocampal transcriptional networks. A hippocampal transcriptional network analysis was performed, comprising next-generation RNA sequencing and bioinformatic analyses. (a) Genes that were differentially regulated between the control (CON) and dehydrated (DEH) mice were classified into functional categories via an Ingenuity Pathway Analysis (IPA). Significantly changed biological functions are indicated by p-values calculated using a Fisher’s exact test, and the number of distinctively modulated molecules in each functional category is indicated. (b–d) Transcriptional networks related to altered glucose metabolism, synaptogenic cell-adhesion, and synaptic plasticity were differentially regulated in response to long-term dehydration. (e) Genes associated with long-term potentiation (LTP) signaling transduction were differentially up- (red) or downregulated (green) in the DEH compared to the CON mice.

Automatic matches of the figure's words to Homo sapiens gene names (unchecked): GRIA2, CAMK4, HK1, GALE, LDHA, GAA, RELN, PFKL, PYGM, MBP, ZFPM1, DUSP1, ARPP21, PER2, HSD17B12, DNAJB5, CSRNP1, TH, GAD2, SLC50A1, BDNF, LYPD1, SIAH2, NR4A1, BHLHE40, FSCN1, DNAJC21, GPD2, ARC, FOS, MIDN, SYNGAP1, DLGAP1, MAG, DLG1, IRAK1, JUNB, APOE, VEGFA, CYP51A1, SDCBP, SRC, AVP, DLG4, DLG2, CASK, BTG2, EGR4, PICK1, NRXN1, PPP1R9A, CIART, SIK1, AFDN, NLGN3, KALRN
Automatic matches of the figure's words to Mus musculus gene names (unchecked): Gria2, Camk4, Hk1, Gale, Ldha, Gaa, Reln, Pfkl, Pygm, Mbp, Zfpm1, Dusp1, Arpp21, Per2, Hsd17b12, Dnajb5, Csrnp1, Th, Gad2, Slc50a1, Bdnf, Lypd1, Siah2, Nr4a1, Bhlhe40, Fscn1, Dnajc21, Gpd2, Arc, Fos, Midn, Syngap1, Dlgap1, Mag, Crem, Dlg1, Irak1, Junb, Apoe, Vegfa, Sdcbp, Src, Avp, Dlg4, Dlg2, Cask, Btg2, Egr4, Pick1, Nrxn1, Ppp1r9a, Ciart, Sik1, Afdn, Nlgn3, Kalrn
